Reaction: (3R,6E)-nerolidol (MNXM4176) + NADP(+) (MNXM5) = NADPH (MNXM738702) + (+)-artemisinic aldehyde (MNXM8320)
Not balanced or not checked.

The same reaction in each source database:
- ModelSEED: NADP + (3R,6E)-Nerolidol = NADPH + 3 H+ + artemisinic aldehyde

Names: alcohol dehydrogenase [NAD(P)+]; ALCOHOL-DEHYDROGENASE-NADP+-RXN.c.metaexp.CPD-7557_CPD-8843_NADP_NADPH; alcohol dehydrogenase [NAD(P)]; alcohol:NAD(P)+ oxidoreductase; aldehyde reductase (NADPH/NADH); retinal reductase; alcohol dehydrogenase [NAD(P)(+)]
EC numbers: 1.1.1.71 (alcohol dehydrogenase [NAD(P)(+)])
Source identifiers: ModelSEED rxn36082
MetaNetX MNXR181415
